# References for The Centipede Toxin (RhTx) Family (TC 8.B.41)

Lee, W., J.S. Hwang, and D.G. Lee. (2015). A novel antimicrobial peptide, scolopendin, from Scolopendra subspinipes mutilans and its microbicidal mechanism. Biochimie 118: 176-184.
Yang, S., F. Yang, N. Wei, J. Hong, B. Li, L. Luo, M. Rong, V. Yarov-Yarovoy, J. Zheng, K. Wang, and R. Lai. (2015). A pain-inducing centipede toxin targets the heat activation machinery of nociceptor TRPV1. Nat Commun 6: 8297.